MNXR99708: Fumarate:sulfite antiport, mitochondrial

Reaction: sulfite (MNXM726339) [side 1] + fumarate (MNXM737340) [side 2] = sulfite (MNXM726339) [side 2] + fumarate (MNXM737340) [side 1]
Mass and charge balanced. Transport between compartments.
Compounds:
- sulfite (MNXM726339; chebi:17359), O3S, charge -2, SMILES O=S([O-])[O-]
- fumarate (MNXM737340; chebi:29806), C4H2O4, charge -2, SMILES O=C([O-])/C=C/C(=O)[O-]

The same reaction in each source database:
- BiGG FUMSO3tm (Fumarate:sulfite antiport, mitochondrial): Sulfite [cytosol] + Fumarate [mitochondrion] = Fumarate [cytosol] + Sulfite [mitochondrion]
- VMH FUMSO3tm: Sulfite [mitochondrion] + Fumarate [cytosol] => Sulfite [cytosol] + Fumarate [mitochondrion]
